sdcbp, syndecan binding protein (syntenin) (Danio rerio)
========================================================

Lipid-related gene in the LIPID MAPS Proteome Database (LMP011559). Gene ID 325004. UniProt Q803J6.

Synonyms: zgc:55679; zgc:77716; wu:fc51c03; wu:fk31e01
Similarity: Contains 2 PDZ (DHR) domains.
GO function: phosphatidylinositol-3,4-bisphosphate binding (IDA); syndecan binding (IDA)
GO process: epiboly involved in gastrulation with mouth forming second (IMP); response to hypoxia (IDA)
Domains: PDZ domain